Capsaicin
Oryctolagus cuniculus, Comparative Toxicogenomics Database, MeSH D002211

Capsaicin results in increased expression of mRNA:
- AQP5, TRPV1 (PMID 20360133)

Capsaicin results in increased phosphorylation of protein:
- MAPK1, MAPK3 (PMID 20360133)

Capsaicin results in increased activity of protein:
- TRPV1 (PMID 16684507)

Capsaicin results in increased expression of protein:
- TRPV1 (PMID 20360133)

Interactions in context:
- 2-(2-amino-3-methoxyphenyl)-4H-1-benzopyran-4-one inhibits the reaction [Capsaicin results in increased expression of AQP5 mRNA] (PMID 20360133)
- Capsaicin results in increased expression of and results in increased localization of AQP5 protein (PMID 20360133)
- [Capsaicin results in increased activity of TRPV1 protein] which results in increased abundance of Calcium (PMID 16684507)
- Lidocaine promotes the reaction [Capsaicin results in increased activity of TRPV1 protein] (PMID 18172555)
